# Putrescine Degradation II (PW002054)

Organism: Escherichia coli K-12 MG1655
Source: ECMDB

## Proteins
Gamma-glutamyl-gamma-aminobutyraldehyde dehydrogenase (puuC, b1300, P23883); Gamma-glutamyl-gamma-aminobutyrate hydrolase (puuD, b1298, P76038); Gamma-glutamylputrescine oxidoreductase (puuB, b1301, P37906); Gamma-glutamylputrescine synthetase (puuA, b1297, P78061); Spermidine/putrescine import ATP-binding protein PotA (potA, b1126, P69874); Spermidine/putrescine transport system permease protein potB (potB, b1125, P0AFK4); Spermidine/putrescine transport system permease protein potC (potC, b1124, P0AFK6); Spermidine/putrescine-binding periplasmic protein (potD, b1123, P0AFK9)

## Metabolites
ADP; Adenosine triphosphate; Ammonium; Hydrogen ion; Hydrogen peroxide; L-Glutamate; NADP; NADPH; Oxygen; Phosphate; Putrescine; Water; gamma-Aminobutyric acid; gamma-Glutamyl-L-putrescine; gamma-Glutamyl-gamma-butyraldehyde